Organism: Penicillium crustosum (Blue mold fungus)

Member: Cytochrome P450 monooxygenase PC-05, gene PC-05, UniProt A0A0E3D8P5, EC 1.-.-.-
  Cofactors: heme
  Location: Membrane; Single-pass membrane protein
  Function: Cytochrome P450 monooxygenase; part of the gene cluster that mediates the biosynthesis of the indole diterpenes penitrems (PubMed:26213965). Within the pathway, PC-05 catalyzes the oxidative transformation of the intermediate secopenitrem D to yield penitrem D (By similarity). The geranylgeranyl diphosphate (GGPP) synthase penG catalyzes the first step in penitrem biosynthesis via conversion of farnesyl pyrophosphate and isopentyl pyrophosphate into geranylgeranyl pyrophosphate (GGPP). Condensation of indole-3-glycerol phosphate with GGPP by penC then forms 3-geranylgeranylindole (3-GGI). The FAD-dependent monooxygenase penM performs epoxidation of 3-GGI to yield 13,14-epoxy-3-GGI. The terpene cyclase penB then produces emindole SB via cyclization of 13,14-epoxy-3-GGI which is further epoxidated by penM to yield 30,40-epoxyemindole SB. The terpene cyclase penA then catalyzes tetrahydropyran (THP) ring formation to form paspaline. Paspaline is subsequently converted to 13-desoxypaxilline by penP, the latter being then converted to paxilline by penQ. Paxilline is converted to beta-paxitriol via C-10 ketoreduction by the short-chain dehydrogenase PC-15 which can be monoprenylated at the C-20 by the indole diterpene prenyltransferase penD. A two-step elimination (acetylation and elimination) process performed by the O-acetyltransferase PC-16 and the P.simplicissimum ptmI-ortholog not yet identified in P.crustosum, leads to the production of the prenylated form of penijanthine. The FAD-linked oxidoreductase ptmO then converts the prenylated form of penijanthine into PC-M5 which is in turn transformed into PC-M4 by the aromatic dimethylallyltransferase PC-22. A series of oxidation steps involving 4 cytochrome P450 monooxygenases (PC-21, PC-05, PC-23, PC-20) and a FAD-dependent monooxygenase (PC-14) are required for the transformation of PC-M4 to penitrems A and E. Synthesis of these final products is proposed to proceed via penitrems D and C (PC-21, PC-05, PC-14) and penitrems B and F (PC-21, PC-05, PC-14, PC-23) (Probable).
  Evidence for the pathway: curator inference (PMID:26213965)
Member: Monooxygenase PC-14, gene PC-14, UniProt A0A0E3D8M4, EC 1.-.-.-
  Cofactors: FAD
  Function: Monooxygenase; part of the gene cluster that mediates the biosynthesis of the indole diterpenes penitrems (PubMed:26213965). Within the pathway, PC-14 is able to convert penitrem D and B into penitrem C and F, respectively (By similarity). The geranylgeranyl diphosphate (GGPP) synthase penG catalyzes the first step in penitrem biosynthesis via conversion of farnesyl pyrophosphate and isopentyl pyrophosphate into geranylgeranyl pyrophosphate (GGPP). Condensation of indole-3-glycerol phosphate with GGPP by penC then forms 3-geranylgeranylindole (3-GGI). The FAD-dependent monooxygenase penM performs epoxidation of 3-GGI to yield 13,14-epoxy-3-GGI. The terpene cyclase penB then produces emindole SB via cyclization of 13,14-epoxy-3-GGI which is further epoxidated by penM to yield 30,40-epoxyemindole SB. The terpene cyclase penA then catalyzes tetrahydropyran (THP) ring formation to form paspaline. Paspaline is subsequently converted to 13-desoxypaxilline by penP, the latter being then converted to paxilline by penQ. Paxilline is converted to beta-paxitriol via C-10 ketoreduction by the short-chain dehydrogenase PC-15 which can be monoprenylated at the C-20 by the indole diterpene prenyltransferase penD. A two-step elimination (acetylation and elimination) process performed by the O-acetyltransferase PC-16 and the P.simplicissimum ptmI-ortholog not yet identified in P.crustosum, leads to the production of the prenylated form of penijanthine. The FAD-linked oxidoreductase ptmO then converts the prenylated form of penijanthine into PC-M5 which is in turn transformed into PC-M4 by the aromatic dimethylallyltransferase PC-22. A series of oxidation steps involving 4 cytochrome P450 monooxygenases (PC-21, PC-05, PC-23, PC-20) and a FAD-dependent monooxygenase (PC-14) are required for the transformation of PC-M4 to penitrems A and E. Synthesis of these final products is proposed to proceed via penitrems D and C (PC-21, PC-05, PC-14) and penitrems B and F (PC-21, PC-05, PC-14, PC-23) (Probable).
  Evidence for the pathway: curator inference (PMID:26213965)
Member: Short-chain dehydrogenase PC-15, gene PC-15, UniProt A0A0E3D8L9, EC 1.1.1.-
  Function: Short-chain dehydrogenase; part of the gene cluster that mediates the biosynthesis of the indole diterpenes penitrems (PubMed:26213965). Within the pathway, PC-15 converts paxilline into beta-paxitriol via C-10 ketoreduction (By similarity). The geranylgeranyl diphosphate (GGPP) synthase penG catalyzes the first step in penitrem biosynthesis via conversion of farnesyl pyrophosphate and isopentyl pyrophosphate into geranylgeranyl pyrophosphate (GGPP). Condensation of indole-3-glycerol phosphate with GGPP by penC then forms 3-geranylgeranylindole (3-GGI). The FAD-dependent monooxygenase penM performs epoxidation of 3-GGI to yield 13,14-epoxy-3-GGI. The terpene cyclase penB then produces emindole SB via cyclization of 13,14-epoxy-3-GGI which is further epoxidated by penM to yield 30,40-epoxyemindole SB. The terpene cyclase penA then catalyzes tetrahydropyran (THP) ring formation to form paspaline. Paspaline is subsequently converted to 13-desoxypaxilline by penP, the latter being then converted to paxilline by penQ. Paxilline is converted to beta-paxitriol via C-10 ketoreduction by the short-chain dehydrogenase PC-15 which can be monoprenylated at the C-20 by the indole diterpene prenyltransferase penD. A two-step elimination (acetylation and elimination) process performed by the O-acetyltransferase PC-16 and the P.simplicissimum ptmI-ortholog not yet identified in P.crustosum, leads to the production of the prenylated form of penijanthine. The FAD-linked oxidoreductase ptmO then converts the prenylated form of penijanthine into PC-M5 which is in turn transformed into PC-M4 by the aromatic dimethylallyltransferase PC-22. A series of oxidation steps involving 4 cytochrome P450 monooxygenases (PC-21, PC-05, PC-23, PC-20) and a FAD-dependent monooxygenase (PC-14) are required for the transformation of PC-M4 to penitrems A and E. Synthesis of these final products is proposed to proceed via penitrems D and C (PC-21, PC-05, PC-14) and penitrems B and F (PC-21, PC-05, PC-14, PC-23) (Probable).
  Evidence for the pathway: curator inference (PMID:26213965)
Member: O-acetyltransferase PC-16, gene PC-16, UniProt A0A0E3D8P9, EC 2.3.1.-
  Function: O-acetyltransferase; part of the gene cluster that mediates the biosynthesis of the indole diterpenes penitrems (PubMed:26213965). Within the pathway, PC-16 in the two-step elimination (acetylation and elimination) process that leads to the production of the prenylated form of penijanthine (By similarity). The geranylgeranyl diphosphate (GGPP) synthase penG catalyzes the first step in penitrem biosynthesis via conversion of farnesyl pyrophosphate and isopentyl pyrophosphate into geranylgeranyl pyrophosphate (GGPP). Condensation of indole-3-glycerol phosphate with GGPP by penC then forms 3-geranylgeranylindole (3-GGI). The FAD-dependent monooxygenase penM performs epoxidation of 3-GGI to yield 13,14-epoxy-3-GGI. The terpene cyclase penB then produces emindole SB via cyclization of 13,14-epoxy-3-GGI which is further epoxidated by penM to yield 30,40-epoxyemindole SB. The terpene cyclase penA then catalyzes tetrahydropyran (THP) ring formation to form paspaline. Paspaline is subsequently converted to 13-desoxypaxilline by penP, the latter being then converted to paxilline by penQ. Paxilline is converted to beta-paxitriol via C-10 ketoreduction by the short-chain dehydrogenase PC-15 which can be monoprenylated at the C-20 by the indole diterpene prenyltransferase penD. A two-step elimination (acetylation and elimination) process performed by the O-acetyltransferase PC-16 and the P.simplicissimum ptmI-ortholog not yet identified in P.crustosum, leads to the production of the prenylated form of penijanthine. The FAD-linked oxidoreductase ptmO then converts the prenylated form of penijanthine into PC-M5 which is in turn transformed into PC-M4 by the aromatic dimethylallyltransferase PC-22. A series of oxidation steps involving 4 cytochrome P450 monooxygenases (PC-21, PC-05, PC-23, PC-20) and a FAD-dependent monooxygenase (PC-14) are required for the transformation of PC-M4 to penitrems A and E. Synthesis of these final products is proposed to proceed via penitrems D and C (PC-21, PC-05, PC-14) and penitrems B and F (PC-21, PC-05, PC-14, PC-23) (Probable).
  Evidence for the pathway: curator inference (PMID:26213965)
Member: Cytochrome P450 monooxygenase PC-20, gene PC-20, UniProt A0A0E3D8M6, EC 1.-.-.-
  Cofactors: heme
  Location: Membrane; Multi-pass membrane protein
  Function: Cytochrome P450 monooxygenase; part of the gene cluster that mediates the biosynthesis of the indole diterpenes penitrems (PubMed:26213965). Within the pathway, PC-20 catalyzes the last benzylic hydroxylation to convert penitrem B to prenitrem E and penitrem F to penitrem A (By similarity). The geranylgeranyl diphosphate (GGPP) synthase penG catalyzes the first step in penitrem biosynthesis via conversion of farnesyl pyrophosphate and isopentyl pyrophosphate into geranylgeranyl pyrophosphate (GGPP). Condensation of indole-3-glycerol phosphate with GGPP by penC then forms 3-geranylgeranylindole (3-GGI). The FAD-dependent monooxygenase penM performs epoxidation of 3-GGI to yield 13,14-epoxy-3-GGI. The terpene cyclase penB then produces emindole SB via cyclization of 13,14-epoxy-3-GGI which is further epoxidated by penM to yield 30,40-epoxyemindole SB. The terpene cyclase penA then catalyzes tetrahydropyran (THP) ring formation to form paspaline. Paspaline is subsequently converted to 13-desoxypaxilline by penP, the latter being then converted to paxilline by penQ. Paxilline is converted to beta-paxitriol via C-10 ketoreduction by the short-chain dehydrogenase PC-15 which can be monoprenylated at the C-20 by the indole diterpene prenyltransferase penD. A two-step elimination (acetylation and elimination) process performed by the O-acetyltransferase PC-16 and the P.simplicissimum ptmI-ortholog not yet identified in P.crustosum, leads to the production of the prenylated form of penijanthine. The FAD-linked oxidoreductase ptmO then converts the prenylated form of penijanthine into PC-M5 which is in turn transformed into PC-M4 by the aromatic dimethylallyltransferase PC-22. A series of oxidation steps involving 4 cytochrome P450 monooxygenases (PC-21, PC-05, PC-23, PC-20) and a FAD-dependent monooxygenase (PC-14) are required for the transformation of PC-M4 to penitrems A and E. Synthesis of these final products is proposed to proceed via penitrems D and C (PC-21, PC-05, PC-14) and penitrems B and F (PC-21, PC-05, PC-14, PC-23) (Probable).
  Evidence for the pathway: curator inference (PMID:26213965)
Member: Cytochrome P450 monooxygenase PC-21, gene PC-21, UniProt A0A0E3D8M1, EC 1.-.-.-
  Cofactors: heme
  Location: Membrane; Single-pass membrane protein
  Function: Cytochrome P450 monooxygenase; part of the gene cluster that mediates the biosynthesis of the indole diterpenes penitrems (PubMed:26213965). Within the pathway, PC-21 catalyzes the oxidative transformation of the intermediate PC-M4 to yield secopenitrem D (By similarity). The geranylgeranyl diphosphate (GGPP) synthase penG catalyzes the first step in penitrem biosynthesis via conversion of farnesyl pyrophosphate and isopentyl pyrophosphate into geranylgeranyl pyrophosphate (GGPP). Condensation of indole-3-glycerol phosphate with GGPP by penC then forms 3-geranylgeranylindole (3-GGI). The FAD-dependent monooxygenase penM performs epoxidation of 3-GGI to yield 13,14-epoxy-3-GGI. The terpene cyclase penB then produces emindole SB via cyclization of 13,14-epoxy-3-GGI which is further epoxidated by penM to yield 30,40-epoxyemindole SB. The terpene cyclase penA then catalyzes tetrahydropyran (THP) ring formation to form paspaline. Paspaline is subsequently converted to 13-desoxypaxilline by penP, the latter being then converted to paxilline by penQ. Paxilline is converted to beta-paxitriol via C-10 ketoreduction by the short-chain dehydrogenase PC-15 which can be monoprenylated at the C-20 by the indole diterpene prenyltransferase penD. A two-step elimination (acetylation and elimination) process performed by the O-acetyltransferase PC-16 and the P.simplicissimum ptmI-ortholog not yet identified in P.crustosum, leads to the production of the prenylated form of penijanthine. The FAD-linked oxidoreductase ptmO then converts the prenylated form of penijanthine into PC-M5 which is in turn transformed into PC-M4 by the aromatic dimethylallyltransferase PC-22. A series of oxidation steps involving 4 cytochrome P450 monooxygenases (PC-21, PC-05, PC-23, PC-20) and a FAD-dependent monooxygenase (PC-14) are required for the transformation of PC-M4 to penitrems A and E. Synthesis of these final products is proposed to proceed via penitrems D and C (PC-21, PC-05, PC-14) and penitrems B and F (PC-21, PC-05, PC-14, PC-23) (Probable).
  Evidence for the pathway: curator inference (PMID:26213965)
Member: Aromatic prenyl transferase PC-22, gene PC-22, UniProt A0A0E3D8Q1, EC 2.5.1.-
  Function: Aromatic prenyl transferase; part of the gene cluster that mediates the biosynthesis of the indole diterpenes penitrems (PubMed:26213965). Within the pathway, PC-22 converts intermediate PC-M5 into intermediate PC-M4 to install the bicyclo[3.2.0]heptane skeleton (By similarity). The geranylgeranyl diphosphate (GGPP) synthase penG catalyzes the first step in penitrem biosynthesis via conversion of farnesyl pyrophosphate and isopentyl pyrophosphate into geranylgeranyl pyrophosphate (GGPP). Condensation of indole-3-glycerol phosphate with GGPP by penC then forms 3-geranylgeranylindole (3-GGI). The FAD-dependent monooxygenase penM performs epoxidation of 3-GGI to yield 13,14-epoxy-3-GGI. The terpene cyclase penB then produces emindole SB via cyclization of 13,14-epoxy-3-GGI which is further epoxidated by penM to yield 30,40-epoxyemindole SB. The terpene cyclase penA then catalyzes tetrahydropyran (THP) ring formation to form paspaline. Paspaline is subsequently converted to 13-desoxypaxilline by penP, the latter being then converted to paxilline by penQ. Paxilline is converted to beta-paxitriol via C-10 ketoreduction by the short-chain dehydrogenase PC-15 which can be monoprenylated at the C-20 by the indole diterpene prenyltransferase penD. A two-step elimination (acetylation and elimination) process performed by the O-acetyltransferase PC-16 and the P.simplicissimum ptmI-ortholog not yet identified in P.crustosum, leads to the production of the prenylated form of penijanthine. The FAD-linked oxidoreductase ptmO then converts the prenylated form of penijanthine into PC-M5 which is in turn transformed into PC-M4 by the aromatic dimethylallyltransferase PC-22. A series of oxidation steps involving 4 cytochrome P450 monooxygenases (PC-21, PC-05, PC-23, PC-20) and a FAD-dependent monooxygenase (PC-14) are required for the transformation of PC-M4 to penitrems A and E. Synthesis of these final products is proposed to proceed via penitrems D and C (PC-21, PC-05, PC-14) and penitrems B and F (PC-21, PC-05, PC-14, PC-23) (Probable).
  Evidence for the pathway: curator inference (PMID:26213965)
Member: Cytochrome P450 monooxygenase PC-23, gene PC-23, UniProt A0A0E3D8L2, EC 1.-.-.-
  Cofactors: heme
  Function: Cytochrome P450 monooxygenase; part of the gene cluster that mediates the biosynthesis of the indole diterpenes penitrems (PubMed:26213965). Within the pathway, PC-23 catalyzes the epoxidation of penitrem D and C to yield penitrem B and F, respectively (By similarity). The geranylgeranyl diphosphate (GGPP) synthase penG catalyzes the first step in penitrem biosynthesis via conversion of farnesyl pyrophosphate and isopentyl pyrophosphate into geranylgeranyl pyrophosphate (GGPP). Condensation of indole-3-glycerol phosphate with GGPP by penC then forms 3-geranylgeranylindole (3-GGI). The FAD-dependent monooxygenase penM performs epoxidation of 3-GGI to yield 13,14-epoxy-3-GGI. The terpene cyclase penB then produces emindole SB via cyclization of 13,14-epoxy-3-GGI which is further epoxidated by penM to yield 30,40-epoxyemindole SB. The terpene cyclase penA then catalyzes tetrahydropyran (THP) ring formation to form paspaline. Paspaline is subsequently converted to 13-desoxypaxilline by penP, the latter being then converted to paxilline by penQ. Paxilline is converted to beta-paxitriol via C-10 ketoreduction by the short-chain dehydrogenase PC-15 which can be monoprenylated at the C-20 by the indole diterpene prenyltransferase penD. A two-step elimination (acetylation and elimination) process performed by the O-acetyltransferase PC-16 and the P.simplicissimum ptmI-ortholog not yet identified in P.crustosum, leads to the production of the prenylated form of penijanthine. The FAD-linked oxidoreductase ptmO then converts the prenylated form of penijanthine into PC-M5 which is in turn transformed into PC-M4 by the aromatic dimethylallyltransferase PC-22. A series of oxidation steps involving 4 cytochrome P450 monooxygenases (PC-21, PC-05, PC-23, PC-20) and a FAD-dependent monooxygenase (PC-14) are required for the transformation of PC-M4 to penitrems A and E. Synthesis of these final products is proposed to proceed via penitrems D and C (PC-21, PC-05, PC-14) and penitrems B and F (PC-21, PC-05, PC-14, PC-23) (Probable).
  Evidence for the pathway: curator inference (PMID:26213965)
Member: Terpene cyclase penA, gene penA, UniProt A0A0E3D8L0, EC 5.4.99.-
  Location: Membrane; Multi-pass membrane protein
  Function: Terpene cyclase; part of the gene cluster that mediates the biosynthesis of the indole diterpenes penitrems (PubMed:26213965). Within the pathway, penA catalyzes tetrahydropyran (THP) ring formation and converts the 30,40-epoxyemindole SB intermediate into paspaline (By similarity). The geranylgeranyl diphosphate (GGPP) synthase penG catalyzes the first step in penitrem biosynthesis via conversion of farnesyl pyrophosphate and isopentyl pyrophosphate into geranylgeranyl pyrophosphate (GGPP). Condensation of indole-3-glycerol phosphate with GGPP by penC then forms 3-geranylgeranylindole (3-GGI). The FAD-dependent monooxygenase penM performs epoxidation of 3-GGI to yield 13,14-epoxy-3-GGI. The terpene cyclase penB then produces emindole SB via cyclization of 13,14-epoxy-3-GGI which is further epoxidated by penM to yield 30,40-epoxyemindole SB. The terpene cyclase penA then catalyzes tetrahydropyran (THP) ring formation to form paspaline. Paspaline is subsequently converted to 13-desoxypaxilline by penP, the latter being then converted to paxilline by penQ. Paxilline is converted to beta-paxitriol via C-10 ketoreduction by the short-chain dehydrogenase PC-15 which can be monoprenylated at the C-20 by the indole diterpene prenyltransferase penD. A two-step elimination (acetylation and elimination) process performed by the O-acetyltransferase PC-16 and the P.simplicissimum ptmI-ortholog not yet identified in P.crustosum, leads to the production of the prenylated form of penijanthine. The FAD-linked oxidoreductase ptmO then converts the prenylated form of penijanthine into PC-M5 which is in turn transformed into PC-M4 by the aromatic dimethylallyltransferase PC-22. A series of oxidation steps involving 4 cytochrome P450 monooxygenases (PC-21, PC-05, PC-23, PC-20) and a FAD-dependent monooxygenase (PC-14) are required for the transformation of PC-M4 to penitrems A and E. Synthesis of these final products is proposed to proceed via penitrems D and C (PC-21, PC-05, PC-14) and penitrems B and F (PC-21, PC-05, PC-14, PC-23) (Probable).
  Evidence for the pathway: curator inference (PMID:26213965)
Member: Terpene cyclase penB, gene penB, UniProt A0A0E3D8M2, EC 4.2.3.-
  Location: Membrane; Multi-pass membrane protein
  Function: Terpene cyclase; part of the gene cluster that mediates the biosynthesis of the indole diterpenes penitrems (PubMed:26213965). Within the pathway, penB catalyzes the cyclization of 13,14-epoxy-3-GGI to produce the emindole SB intermediate (By similarity). The geranylgeranyl diphosphate (GGPP) synthase penG catalyzes the first step in penitrem biosynthesis via conversion of farnesyl pyrophosphate and isopentyl pyrophosphate into geranylgeranyl pyrophosphate (GGPP). Condensation of indole-3-glycerol phosphate with GGPP by penC then forms 3-geranylgeranylindole (3-GGI). The FAD-dependent monooxygenase penM performs epoxidation of 3-GGI to yield 13,14-epoxy-3-GGI. The terpene cyclase penB then produces emindole SB via cyclization of 13,14-epoxy-3-GGI which is further epoxidated by penM to yield 30,40-epoxyemindole SB. The terpene cyclase penA then catalyzes tetrahydropyran (THP) ring formation to form paspaline. Paspaline is subsequently converted to 13-desoxypaxilline by penP, the latter being then converted to paxilline by penQ. Paxilline is converted to beta-paxitriol via C-10 ketoreduction by the short-chain dehydrogenase PC-15 which can be monoprenylated at the C-20 by the indole diterpene prenyltransferase penD. A two-step elimination (acetylation and elimination) process performed by the O-acetyltransferase PC-16 and the P.simplicissimum ptmI-ortholog not yet identified in P.crustosum, leads to the production of the prenylated form of penijanthine. The FAD-linked oxidoreductase ptmO then converts the prenylated form of penijanthine into PC-M5 which is in turn transformed into PC-M4 by the aromatic dimethylallyltransferase PC-22. A series of oxidation steps involving 4 cytochrome P450 monooxygenases (PC-21, PC-05, PC-23, PC-20) and a FAD-dependent monooxygenase (PC-14) are required for the transformation of PC-M4 to penitrems A and E. Synthesis of these final products is proposed to proceed via penitrems D and C (PC-21, PC-05, PC-14) and penitrems B and F (PC-21, PC-05, PC-14, PC-23) (Probable).
  Evidence for the pathway: curator inference (PMID:26213965)
Member: Prenyl transferase penC, gene penC, UniProt A0A0E3D8N1, EC 2.5.1.-
  Location: Membrane; Single-pass membrane protein
  Function: Prenyl transferase; part of the gene cluster that mediates the biosynthesis of the indole diterpenes penitrems (PubMed:26213965). Within the pathway, penC is responsible of the condensation of indole-3-glycerol phosphate with geranylgeranyl diphosphate (GGPP) to produce 3-geranylgeranylindole (3-GGI) (By similarity). The geranylgeranyl diphosphate (GGPP) synthase penG catalyzes the first step in penitrem biosynthesis via conversion of farnesyl pyrophosphate and isopentyl pyrophosphate into geranylgeranyl pyrophosphate (GGPP). Condensation of indole-3-glycerol phosphate with GGPP by penC then forms 3-geranylgeranylindole (3-GGI). The FAD-dependent monooxygenase penM performs epoxidation of 3-GGI to yield 13,14-epoxy-3-GGI. The terpene cyclase penB then produces emindole SB via cyclization of 13,14-epoxy-3-GGI which is further epoxidated by penM to yield 30,40-epoxyemindole SB. The terpene cyclase penA then catalyzes tetrahydropyran (THP) ring formation to form paspaline. Paspaline is subsequently converted to 13-desoxypaxilline by penP, the latter being then converted to paxilline by penQ. Paxilline is converted to beta-paxitriol via C-10 ketoreduction by the short-chain dehydrogenase PC-15 which can be monoprenylated at the C-20 by the indole diterpene prenyltransferase penD. A two-step elimination (acetylation and elimination) process performed by the O-acetyltransferase PC-16 and the P.simplicissimum ptmI-ortholog not yet identified in P.crustosum, leads to the production of the prenylated form of penijanthine. The FAD-linked oxidoreductase ptmO then converts the prenylated form of penijanthine into PC-M5 which is in turn transformed into PC-M4 by the aromatic dimethylallyltransferase PC-22. A series of oxidation steps involving 4 cytochrome P450 monooxygenases (PC-21, PC-05, PC-23, PC-20) and a FAD-dependent monooxygenase (PC-14) are required for the transformation of PC-M4 to penitrems A and E. Synthesis of these final products is proposed to proceed via penitrems D and C (PC-21, PC-05, PC-14) and penitrems B and F (PC-21, PC-05, PC-14, PC-23) (Probable).
  Evidence for the pathway: curator inference (PMID:26213965)
Member: Indole diterpene prenyltransferase penD, gene penD, UniProt A0A0E3D8N4, EC 2.5.1.-
  Function: Indole diterpene prenyltransferase; part of the gene cluster that mediates the biosynthesis of the indole diterpenes penitrems (PubMed:26213965). Within the pathway, penD is responsible of the monoprenylation of the intermediate beta-paxitriol at position C-20 (By similarity). The geranylgeranyl diphosphate (GGPP) synthase penG catalyzes the first step in penitrem biosynthesis via conversion of farnesyl pyrophosphate and isopentyl pyrophosphate into geranylgeranyl pyrophosphate (GGPP). Condensation of indole-3-glycerol phosphate with GGPP by penC then forms 3-geranylgeranylindole (3-GGI). The FAD-dependent monooxygenase penM performs epoxidation of 3-GGI to yield 13,14-epoxy-3-GGI. The terpene cyclase penB then produces emindole SB via cyclization of 13,14-epoxy-3-GGI which is further epoxidated by penM to yield 30,40-epoxyemindole SB. The terpene cyclase penA then catalyzes tetrahydropyran (THP) ring formation to form paspaline. Paspaline is subsequently converted to 13-desoxypaxilline by penP, the latter being then converted to paxilline by penQ. Paxilline is converted to beta-paxitriol via C-10 ketoreduction by the short-chain dehydrogenase PC-15 which can be monoprenylated at the C-20 by the indole diterpene prenyltransferase penD. A two-step elimination (acetylation and elimination) process performed by the O-acetyltransferase PC-16 and the P.simplicissimum ptmI-ortholog not yet identified in P.crustosum, leads to the production of the prenylated form of penijanthine. The FAD-linked oxidoreductase ptmO then converts the prenylated form of penijanthine into PC-M5 which is in turn transformed into PC-M4 by the aromatic dimethylallyltransferase PC-22. A series of oxidation steps involving 4 cytochrome P450 monooxygenases (PC-21, PC-05, PC-23, PC-20) and a FAD-dependent monooxygenase (PC-14) are required for the transformation of PC-M4 to penitrems A and E. Synthesis of these final products is proposed to proceed via penitrems D and C (PC-21, PC-05, PC-14) and penitrems B and F (PC-21, PC-05, PC-14, PC-23) (Probable).
  Evidence for the pathway: curator inference (PMID:26213965)
Member: Geranylgeranyl pyrophosphate synthase penG, gene penG, UniProt A0A0E3D8P4, EC 2.5.1.-, 2.5.1.1, 2.5.1.29, 2.5.1.10
  isopentenyl diphosphate + dimethylallyl diphosphate = (2E)-geranyl diphosphate + diphosphate [RHEA:22408]
  isopentenyl diphosphate + (2E)-geranyl diphosphate = (2E,6E)-farnesyl diphosphate + diphosphate [RHEA:19361]
  isopentenyl diphosphate + (2E,6E)-farnesyl diphosphate = (2E,6E,10E)-geranylgeranyl diphosphate + diphosphate [RHEA:17653]
  Cofactors: Mg(2+)
  Evidence for the pathway: curator inference (PMID:26213965)
Member: FAD-dependent monooxygenase penM, gene penM, UniProt A0A0E3D8L6, EC 1.-.-.-
  Cofactors: FAD
  Location: Membrane; Multi-pass membrane protein
  Function: FAD-dependent monooxygenase; part of the gene cluster that mediates the biosynthesis of the indole diterpenes penitrems (PubMed:26213965). Within the pathway, penM catalyzes two epodixation steps, the first one converting 3-geranylgeranylindole (3-GGI) into 13,14-epoxy-3-GGI and the second one converting emindole SB into 30,40-epoxyemindole SB (By similarity). The geranylgeranyl diphosphate (GGPP) synthase penG catalyzes the first step in penitrem biosynthesis via conversion of farnesyl pyrophosphate and isopentyl pyrophosphate into geranylgeranyl pyrophosphate (GGPP). Condensation of indole-3-glycerol phosphate with GGPP by penC then forms 3-geranylgeranylindole (3-GGI). The FAD-dependent monooxygenase penM performs epoxidation of 3-GGI to yield 13,14-epoxy-3-GGI. The terpene cyclase penB then produces emindole SB via cyclization of 13,14-epoxy-3-GGI which is further epoxidated by penM to yield 30,40-epoxyemindole SB. The terpene cyclase penA then catalyzes tetrahydropyran (THP) ring formation to form paspaline. Paspaline is subsequently converted to 13-desoxypaxilline by penP, the latter being then converted to paxilline by penQ. Paxilline is converted to beta-paxitriol via C-10 ketoreduction by the short-chain dehydrogenase PC-15 which can be monoprenylated at the C-20 by the indole diterpene prenyltransferase penD. A two-step elimination (acetylation and elimination) process performed by the O-acetyltransferase PC-16 and the P.simplicissimum ptmI-ortholog not yet identified in P.crustosum, leads to the production of the prenylated form of penijanthine. The FAD-linked oxidoreductase ptmO then converts the prenylated form of penijanthine into PC-M5 which is in turn transformed into PC-M4 by the aromatic dimethylallyltransferase PC-22. A series of oxidation steps involving 4 cytochrome P450 monooxygenases (PC-21, PC-05, PC-23, PC-20) and a FAD-dependent monooxygenase (PC-14) are required for the transformation of PC-M4 to penitrems A and E. Synthesis of these final products is proposed to proceed via penitrems D and C (PC-21, PC-05, PC-14) and penitrems B and F (PC-21, PC-05, PC-14, PC-23) (Probable).
  Evidence for the pathway: curator inference (PMID:26213965)
Member: FAD-linked oxidoreductase penO, gene penO, UniProt A0A0E3D8N6, EC 1.1.1.-
  Cofactors: FAD
  Function: FAD-linked oxidoreductase; part of the gene cluster that mediates the biosynthesis of the indole diterpenes penitrems (PubMed:26213965). Within the pathway, penO is able to convert the prenylated form of penijanthine into PC-M5 (By similarity). The geranylgeranyl diphosphate (GGPP) synthase penG catalyzes the first step in penitrem biosynthesis via conversion of farnesyl pyrophosphate and isopentyl pyrophosphate into geranylgeranyl pyrophosphate (GGPP). Condensation of indole-3-glycerol phosphate with GGPP by penC then forms 3-geranylgeranylindole (3-GGI). The FAD-dependent monooxygenase penM performs epoxidation of 3-GGI to yield 13,14-epoxy-3-GGI. The terpene cyclase penB then produces emindole SB via cyclization of 13,14-epoxy-3-GGI which is further epoxidated by penM to yield 30,40-epoxyemindole SB. The terpene cyclase penA then catalyzes tetrahydropyran (THP) ring formation to form paspaline. Paspaline is subsequently converted to 13-desoxypaxilline by penP, the latter being then converted to paxilline by penQ. Paxilline is converted to beta-paxitriol via C-10 ketoreduction by the short-chain dehydrogenase PC-15 which can be monoprenylated at the C-20 by the indole diterpene prenyltransferase penD. A two-step elimination (acetylation and elimination) process performed by the O-acetyltransferase PC-16 and the P.simplicissimum ptmI-ortholog not yet identified in P.crustosum, leads to the production of the prenylated form of penijanthine. The FAD-linked oxidoreductase ptmO then converts the prenylated form of penijanthine into PC-M5 which is in turn transformed into PC-M4 by the aromatic dimethylallyltransferase PC-22. A series of oxidation steps involving 4 cytochrome P450 monooxygenases (PC-21, PC-05, PC-23, PC-20) and a FAD-dependent monooxygenase (PC-14) are required for the transformation of PC-M4 to penitrems A and E. Synthesis of these final products is proposed to proceed via penitrems D and C (PC-21, PC-05, PC-14) and penitrems B and F (PC-21, PC-05, PC-14, PC-23) (Probable).
  Evidence for the pathway: curator inference (PMID:26213965)
Member: Cytochrome P450 monooxygenase penP, gene penP, UniProt A0A0E3D8K9, EC 1.-.-.-
  Cofactors: heme
  Location: Membrane; Single-pass membrane protein
  Function: Cytochrome P450 monooxygenase; part of the gene cluster that mediates the biosynthesis of the indole diterpenes penitrems (PubMed:26213965). Within the pathway, penP catalyzes oxidative elimination of the pendant methyl group at C-12 of paspaline and generates the C-10 ketone to yield 13-desoxypaxilline (PubMed:26213965). The geranylgeranyl diphosphate (GGPP) synthase penG catalyzes the first step in penitrem biosynthesis via conversion of farnesyl pyrophosphate and isopentyl pyrophosphate into geranylgeranyl pyrophosphate (GGPP). Condensation of indole-3-glycerol phosphate with GGPP by penC then forms 3-geranylgeranylindole (3-GGI). The FAD-dependent monooxygenase penM performs epoxidation of 3-GGI to yield 13,14-epoxy-3-GGI. The terpene cyclase penB then produces emindole SB via cyclization of 13,14-epoxy-3-GGI which is further epoxidated by penM to yield 30,40-epoxyemindole SB. The terpene cyclase penA then catalyzes tetrahydropyran (THP) ring formation to form paspaline. Paspaline is subsequently converted to 13-desoxypaxilline by penP, the latter being then converted to paxilline by penQ. Paxilline is converted to beta-paxitriol via C-10 ketoreduction by the short-chain dehydrogenase PC-15 which can be monoprenylated at the C-20 by the indole diterpene prenyltransferase penD. A two-step elimination (acetylation and elimination) process performed by the O-acetyltransferase PC-16 and the P.simplicissimum ptmI-ortholog not yet identified in P.crustosum, leads to the production of the prenylated form of penijanthine. The FAD-linked oxidoreductase ptmO then converts the prenylated form of penijanthine into PC-M5 which is in turn transformed into PC-M4 by the aromatic dimethylallyltransferase PC-22. A series of oxidation steps involving 4 cytochrome P450 monooxygenases (PC-21, PC-05, PC-23, PC-20) and a FAD-dependent monooxygenase (PC-14) are required for the transformation of PC-M4 to penitrems A and E. Synthesis of these final products is proposed to proceed via penitrems D and C (PC-21, PC-05, PC-14) and penitrems B and F (PC-21, PC-05, PC-14, PC-23) (Probable).
  Evidence for the pathway: experimental (PMID:26213965)
Member: Cytochrome P450 monooxygenase penQ, gene penQ, UniProt A0A0E3D8P8, EC 1.-.-.-
  Cofactors: heme
  Location: Membrane; Single-pass membrane protein
  Function: Cytochrome P450 monooxygenase; part of the gene cluster that mediates the biosynthesis of the indole diterpenes penitrems (PubMed:26213965). Within the pathway, penQ catalyzes the oxidation of 13-desoxypaxilline to yield paxilline (By similarity). The geranylgeranyl diphosphate (GGPP) synthase penG catalyzes the first step in penitrem biosynthesis via conversion of farnesyl pyrophosphate and isopentyl pyrophosphate into geranylgeranyl pyrophosphate (GGPP). Condensation of indole-3-glycerol phosphate with GGPP by penC then forms 3-geranylgeranylindole (3-GGI). The FAD-dependent monooxygenase penM performs epoxidation of 3-GGI to yield 13,14-epoxy-3-GGI. The terpene cyclase penB then produces emindole SB via cyclization of 13,14-epoxy-3-GGI which is further epoxidated by penM to yield 30,40-epoxyemindole SB. The terpene cyclase penA then catalyzes tetrahydropyran (THP) ring formation to form paspaline. Paspaline is subsequently converted to 13-desoxypaxilline by penP, the latter being then converted to paxilline by penQ. Paxilline is converted to beta-paxitriol via C-10 ketoreduction by the short-chain dehydrogenase PC-15 which can be monoprenylated at the C-20 by the indole diterpene prenyltransferase penD. A two-step elimination (acetylation and elimination) process performed by the O-acetyltransferase PC-16 and the P.simplicissimum ptmI-ortholog not yet identified in P.crustosum, leads to the production of the prenylated form of penijanthine. The FAD-linked oxidoreductase ptmO then converts the prenylated form of penijanthine into PC-M5 which is in turn transformed into PC-M4 by the aromatic dimethylallyltransferase PC-22. A series of oxidation steps involving 4 cytochrome P450 monooxygenases (PC-21, PC-05, PC-23, PC-20) and a FAD-dependent monooxygenase (PC-14) are required for the transformation of PC-M4 to penitrems A and E. Synthesis of these final products is proposed to proceed via penitrems D and C (PC-21, PC-05, PC-14) and penitrems B and F (PC-21, PC-05, PC-14, PC-23) (Probable).
  Evidence for the pathway: curator inference (PMID:26213965)

Pathway: Mycotoxin biosynthesis in Penicillium crustosum (Blue mold fungus).
